Candidate Mus musculus genes, from OCR of the figure and alias matching: Gnaq, ras, Rasgrp3

Caption: GTP-bound GNAQ directly activates PLC β, which generates the second messenger DAG. DAG activates PKC δ and ε by binding their C1 domains. The Ras activator RasGRP3 represents a critical signaling node linking oncogenic GNAQ to the RAS/RAF/MEK/ERK signaling pathway by three independent mechanisms: binding of membrane recruitment by DAG, phosphorylation and upregulation of expression by PKC δ and ε.
Paper: RasGRP3 Mediates MAPK Pathway Activation in GNAQ Mutant Uveal Melanoma. Xu Chen, et al. Cancer Cell. ;31(5):685-696.e6. PMC5499527, F7
Pathway figure: RasGRP3 Mediates MAPK Pathway Activation in GNAQ Mutant Uveal Melanoma
